MNXR180884: dolichyl-diphosphooligosaccharide-protein glycotransferase

Reaction: Asn(-b1)GlcNAc(4-b1)GlcNAc(4-b1)Man[(6-a1)Man[(6-a1)Man(2-a1)Man](3-a1)Man(2-a1)Man](3-a1)Man(2-a1)Man(2-a1)Man(3-a1)Glc(3-a1)Glc(2-a1)Glc + C80 dolichol diphosphate = PP-Dol(-a1)GlcNAc(4-b1)GlcNAc(4-b1)Man[(6-a1)Man[(6-a1)Man(2-a1)Man](3-a1)Man(2-a1)Man](3-a1)Man(2-a1)Man(2-a1)Man(3-a1)Glc(3-a1)Glc(2-a1)Glc + protein-linked asparagine residue (N-glycosylation site)
Not balanced or not checked.

The same reaction in each source database:
- ModelSEED rxn35286 (dolichyl-diphosphooligosaccharide-protein glycotransferase; R_DOLASNT): protein-linked asparagine residue (N-glycosylation site) + PP-Dol(-a1)GlcNAc(4-b1)GlcNAc(4-b1)Man[(6-a1)Man[(6-a1)Man(2-a1)Man](3-a1)Man(2-a1)Man](3-a1)Man(2-a1)Man(2-a1)Man(3-a1)Glc(3-a1)Glc(2-a1)Glc = 3 H+ + Dolichyl diphosphate + Asn(-b1)GlcNAc(4-b1)GlcNAc(4-b1)Man[(6-a1)Man[(6-a1)Man(2-a1)Man](3-a1)Man(2-a1)Man](3-a1)Man(2-a1)Man(2-a1)Man(3-a1)Glc(3-a1)Glc(2-a1)Glc
